SR 3335
Homo sapiens, Comparative Toxicogenomics Database, MeSH C561766

Interactions in context:
- SR 3335 inhibits the reaction [bisphenol A results in decreased expression of RUNX2 protein] (PMID 35780740)
- SR 3335 inhibits the reaction [bisphenol A results in decreased expression of SP7 protein] (PMID 35780740)
